Leptin-promoted lipid metabolic reprogramming in cancer cells
Tumor Metabolic Reprogramming by Adipokines as a Critical Driver of Obesity-Associated Cancer Progression. Duc-Vinh Pham, et al. Int J Mol Sci. 2021 Feb;22(3):1444. PMC7867092, Figure 2

Leptin-promoted lipid metabolic reprogramming in cancer cells. Leptin modulates cancer cell specific lipid metabolism through concerted actions on biosynthesis, degradation, and uptake of fatty acids. On the one hand, leptin stimulates de novo fatty lipid biosynthesis through activation of SREBPs in a PI3K/Akt/mTORC1-dependent mechanism. Activation of lipogenesis by leptin offers proliferative facilitates to tumor cells via promotion of membrane biogenesis, post-transcriptional modulation of protein (e.g., palmitoylation and acetylation), and lipid-based signal transduction. On the other, leptin increases fatty acid β-oxidation (FAO) to meet a high-energy demand for rapid growth of tumor cells. To do so, leptin transcriptionally activates CPT1B via upregulation of the JAK/STAT3 signaling pathway to promote transportation of fatty acids into mitochondria. In addition, autophagy induction and elevated CD36-mediated uptake of exogenous fatty acids further increases availability of free fatty acids to fuel FAO. Together, the alterations in lipid metabolism have been demonstrated to critically contribute to oncogenic effects of leptin. Akt: protein kinase B, CD36: cluster of differentiation 36, CPT1B: the carnitine palmitoyl transferase 1B; IRS: the insulin receptor substrate, JAK: Janus kinase, mTORC1: mammalian target of rapamycin complex 1, ObR: the leptin receptor, PI3K: phosphatidylinositol 3-kinase, SREBPs: sterol regulatory element-binding proteins, STAT3: signal transducer and activator of transcription 3.

Automatic matches of the figure's words to Homo sapiens gene names (unchecked): CD36, STAT3, CPT1B
